TPO4 (SGD:S000005799)
Organism: Saccharomyces cerevisiae S288C
Type: Gene Ontology causal activity model

Annotated activities:
- TPO4 acts in spermine transport [mutant phenotype: PMID 11171066]
- TPO4 acts in spermidine transport [mutant phenotype: PMID 11171066]
- TPO4 has spermidine transmembrane transporter activity [mutant phenotype: PMID 11171066]
- TPO4 has spermine transmembrane transporter activity [mutant phenotype: PMID 11171066]
Other statements:
- TPO4 (located in cell periphery) [high throughput direct assay: PMID 26928762]
- TPO4 (located in fungal-type vacuole membrane) [mutant phenotype: PMID 11171066]
- TPO4 (located in plasma membrane) [direct assay: PMID 12562762]